Pathway figure: Antiviral interferon (IFN) response
Paper: Viruses in bronchiectasis. Claire Baker, et al. ERJ Open Res. 2025 Sep;11(5). PMC12400186, F3
Text mining of the figure suggests these Homo sapiens genes: NOD2, MAVS, TBK1, IRF3, TLR3, MYD88, TLR7, TRAF6, TRAF3, TYK2, JAK2

Caption: Antiviral interferon (IFN) response. Induction of IFN production starts with the recognition of invading viruses through various pattern recognition receptors (PRRs). These PRRs then signal through various adaptor molecules and signalling pathways. MYD88 is a common adaptor molecule used by all Toll-like receptors (TLRs) except TLR3, which signals through TRIF. TLR4, not pictured, can signal via both pathways mentioned. The receptors RIG-I, MDA5 and NOD2 rely on the mitochondrial antiviral signalling protein MAVS [110]. The end result of these signalling pathways is the activation of transcription factors IRF3/IRF7 and nuclear factor (NF)-κB into the nucleus [95]. Thereafter, these translocate into the nucleus and induce transcription and production of IFN proteins and other inflammatory molecules. The produced IFNs will then bind to their respective receptors on the surfaces of surrounding cells. All receptors for the three classes of IFNs activate and signal via the Janus kinase-signal transducer and activator of transcription (JAK–STAT) pathway [57]. This results in translocation of transcription factors into the nucleus and the transcription of IFN-stimulated genes
